Pathway: menaquinone biosynthesis
Organism: Shewanella baltica (strain OS155 / ATCC BAA-1091)

Class: Quinol/quinone metabolism

Member: 2-succinyl-5-enolpyruvyl-6-hydroxy-3-cyclohexene-1-carboxylate synthase, gene menD (Sbal_0178), UniProt A3CYZ9, EC 2.2.1.9
  isochorismate + 2-oxoglutarate + H(+) = 5-enolpyruvoyl-6-hydroxy-2-succinyl-cyclohex-3-ene-1-carboxylate + CO2 [RHEA:25593]
  Cofactors: Mg(2+), Mn(2+), thiamine diphosphate
  Evidence for the pathway: by sequence model

Sub-pathway: menaquinol from 1,4-dihydroxy-2-naphthoate
Step 2 of 2: Ubiquinone/menaquinone biosynthesis C-methyltransferase UbiE, gene ubiE (Sbal_3895), UniProt A3D9F2, EC 2.1.1.163, 2.1.1.201
  a 2-demethylmenaquinol + S-adenosyl-L-methionine = a menaquinol + S-adenosyl-L-homocysteine + H(+) [RHEA:42640]
  a 2-methoxy-6-(all-trans-polyprenyl)benzene-1,4-diol + S-adenosyl-L-methionine = a 5-methoxy-2-methyl-3-(all-trans-polyprenyl)benzene-1,4-diol + S-adenosyl-L-homocysteine + H(+) [RHEA:28286]
  Function: Methyltransferase required for the conversion of demethylmenaquinol (DMKH2) to menaquinol (MKH2) and the conversion of 2-polyprenyl-6-methoxy-1,4-benzoquinol (DDMQH2) to 2-polyprenyl-3-methyl-6-methoxy-1,4-benzoquinol (DMQH2).
  Evidence for the pathway: by sequence model
